Ligand: ralometostat
Type: synthetic organic

Targets:
1. protein arginine methyltransferase 5 [PRMT5] (inhibitor, binding; pKd 8.7; human; PMID 38595098)
2. protein arginine methyltransferase 5 [PRMT5] (inhibitor, binding; pKd 9.5; human; PMID 38595098)
3. protein arginine methyltransferase 5 [PRMT5] (inhibitor, inhibition; pIC50 8.1; human; PMID 38595098)